# UDP-glucuronosyltransferase 2B11 (UGT2B11, UniProt O75310)

Organism: Homo sapiens
EC: 2.4.1.17

## Function
UDPGT is of major importance in the conjugation and subsequent elimination of potentially toxic xenobiotics and endogenous compounds.

## Reactions catalysed
Estradiol + Uridine diphosphate glucuronic acid => 17-β-Estradiol-3-glucuronide + Uridine 5'-diphosphate
Uridine diphosphate glucuronic acid => Uridine 5'-diphosphate + Glucoronide
Bilirubin + Uridine diphosphate glucuronic acid => Bilirubin diglucuronide + Uridine 5'-diphosphate
Uridine diphosphate glucuronic acid => Isovalerylglucuronide + Uridine 5'-diphosphate
SN-38 + Uridine diphosphate glucuronic acid => SN-38 Glucuronide + Uridine 5'-diphosphate